Danuglipron tromethamine (USAN)
KEGG drug D11911

Properties
- Formula: C31H30FN5O4. C4H11NO3
- Exact mass: 676.3021
- Mol weight: 676.73

Efficacy
- Antidiabetic, Glucagon-like peptide 1 (GLP-1) receptor agonist

Targets
- GLP1R

Pathways of the targets
- cAMP signaling pathway (hsa04024)
- Neuroactive ligand-receptor interaction (hsa04080)
- Insulin secretion (hsa04911)

Class
- Antidiabetic agent
- DG02044  Hypoglycemic agent
- DG01493  GLP-1 receptor agonist

Classification
- Drug groups > Antidiabetic agent > DG02044  Hypoglycemic agent > DG01493  GLP-1 receptor agonist > DG03125  Danuglipron
- Target-based classification of drugs > G Protein-coupled receptors > Secretin receptor family > Glucagon > GLP1R

Comment
- Chemical structure group: DG03125

Cross-references
- CAS: 2230198-03-3
- PubChem: 497620324
